A KEGG ortholog group

Pathways
cGMP-PKG signaling pathway (map04022)
Sphingolipid signaling pathway (map04071)
Neuroactive ligand-receptor interaction (map04080)
Neuroactive ligand signaling (map04082)

Functional classification
KEGG Orthology (KO) > Brite Hierarchies > Protein families: signaling and cellular processes > G protein-coupled receptors
G protein-coupled receptors > Rhodopsin family > Base and nucleoside > Adenosine

The ortholog described above: adenosine receptor A3
KEGG ortholog K04268
Symbol: ADORA3

Genes in model organisms
Homo sapiens (human): ADORA3
Mus musculus (house mouse): Adora3
Rattus norvegicus (rat): Adora3
Danio rerio (zebrafish): 101882633

Cross-references
GO: 0001609

References
Salvatore CA et al. Molecular cloning and characterization of the human A3 adenosine receptor. Proc Natl Acad Sci U S A 90:10365-9 (1993) PMID:8234299
